INTS4: pathway-derived functional interactions
Reactome functional interaction network. Organism: Homo sapiens.

- INTS4 is acted on by [activation] PCF11, SSU72, SUPT4H1, SUPT5H.
- INTS4 is acted on by [catalysis, same complex, shared input] CCNK, CCNT1, CCNT2, CDK7, CDK9, GTF2A1, GTF2A2, GTF2B, GTF2E1, GTF2E2, GTF2F1, GTF2F2, POLR2A, POLR2B, POLR2C, POLR2D, POLR2E, POLR2F, POLR2G, POLR2H, POLR2I, POLR2J, POLR2K, POLR2L, POU2F1, POU2F2, RPAP2, RPRD1A, RPRD1B, RPRD2, SNAPC1, SNAPC2, SNAPC3, SNAPC4, SNAPC5, SP1, TAF11, TAF13, TAF5, TAF6, TAF8, TAF9, TBP, ZNF143.
- INTS4 is functionally linked, without direction, to [same complex, shared input] ELL, ELL2, ELL3, ICE1, ICE2, NCBP1, NCBP2, PHAX, SRRT, ZC3H8.
- INTS4 is functionally linked, without direction, to [same complex] INTS1, INTS10, INTS11, INTS12, INTS13, INTS14, INTS2, INTS3, INTS5, INTS6, INTS7, INTS8, INTS9, NABP1, NABP2.